7 reactions in ModelSEED biochemistry, ordered through shared intermediates.

1. alanine racemase (rxn00283): L-Alanine <=> D-Alanine. EC 5.1.1.1; dG'0 -0.0 +/- 0.1 kcal/mol (openTECR)
2. D-alanine dehydrogenase (rxn19385): H2O + D-Alanine + ETR-Quinones <=> NH3 + Pyruvate + ETR-Quinols. EC 1.4.5.-
3. D-alanine dehydrogenase (rxn36671): H2O + D-Alanine + Vitamin K1 <=> NH3 + Pyruvate + Phytonadiol. EC 1.4.5.-
4. D-alanine dehydrogenase (rxn36672): H2O + D-Alanine + 2-Demethylmenaquinone 8 <=> NH3 + Pyruvate + 2-Demethylmenaquinol 8. EC 1.4.5.-
5. D-alanine dehydrogenase (rxn36673): H2O + D-Alanine + Ubiquinone-8 => NH3 + Pyruvate + Ubiquinol-8. EC 1.4.5.-
6. D-alanine dehydrogenase (rxn36674): H2O + D-Alanine + Ubiquinone-9 => NH3 + Pyruvate + ubiquinol(9). EC 1.4.5.-
7. D-alanine dehydrogenase (rxn36675): H2O + D-Alanine + Ubidecarenone => NH3 + Pyruvate + ubiquinol(10). EC 1.4.5.-

Name of this MetaCyc pathway: L-alanine degradation I
Classes: L-alanine Degradation; Proteinogenic Amino Acid Degradation; Amino Acid Degradation; Degradation/Utilization/Assimilation